Possible Homo sapiens genes, matched automatically to the figure's text: PGP, ABCB1, PTGER1

Caption: Signaling pathway in brain capillaries mediating the seizure-induced overexpression of Pgp. Seizure-induced release of glutamate signals through the N-methyl-D-aspartate (NMDA) receptor, which leads to activation of cytosolic phospholipase A2 (cPLA2). In turn, this leads to the release of arachidonic acid, which cyclooxygenase 2 (COX-2) converts to PGE2, which, via the PGE2 (EP1) receptor, leads to the transcriptional activation of ABCB1 (MDR1) and thus increased Pgp expression and transport activity levels at the BBB. The downstream event of EP1 receptors, which drives transcriptional activation of the Pgp encoding gene, is not clear, but the transcription factor NF-κB (nuclear factor κB) has been proposed to act as a master regulator of ATP-binding cassette (ABC) transporter expression in brain capillaries []. Note that the different cell and vesicle types are not drawn to scale. Modified from Potschka [] and Hartz et al. [].
Paper: Novel Intrinsic Mechanisms of Active Drug Extrusion at the Blood-Brain Barrier: Potential Targets for Enhancing Drug Delivery to the Brain?. Wolfgang Löscher, et al. Pharmaceutics. 2020 Oct;12(10):966. PMC7602420, Figure 2
Pathway figure: Signaling pathway in brain capillaries mediating the seizure-induced overexpression of Pgp
